Left side:
- L-ornithine [L-ornithinium(1+)] (outside): CHEBI:46911; formula C5H13N2O2, charge 1; SMILES [NH3+]CCC[C@H]([NH3+])C(=O)[O-]
- H(+) [hydron] (inside): CHEBI:15378; formula H, charge 1; SMILES [H+]
Right side:
- L-ornithine [L-ornithinium(1+)] (inside): CHEBI:46911; formula C5H13N2O2, charge 1; SMILES [NH3+]CCC[C@H]([NH3+])C(=O)[O-]
- H(+) [hydron] (outside): CHEBI:15378; formula H, charge 1; SMILES [H+]
Reaction SMILES (left to right): [NH3+]CCC[C@H]([NH3+])C(=O)[O-].[H+]>>[NH3+]CCC[C@H]([NH3+])C(=O)[O-].[H+]
Status: approved, transport across a membrane, chemically balanced.

Enzymes curated in Swiss-Prot (3 proteins, 3 organisms):
- Rattus norvegicus (Rat): Slc25a15, Mitochondrial ornithine transporter 1 (A0A0G2K309; experimental; PMID:10417335)
- Homo sapiens (Human): SLC25A15, Mitochondrial ornithine transporter 1 (Q9Y619; by similarity)
- Mus musculus (Mouse): Slc25a15, Mitochondrial ornithine transporter 1 (Q9WVD5; by similarity)

Literature: PMID:10417335, PMID:12807890

These participants make up RHEA:70791: L-ornithine(out) + H(+)(in) = L-ornithine(in) + H(+)(out)
